hsa-miR-497-5p
Homo sapiens, miRTarBase

Content: experimentally tested microRNA to target interactions; genes are those of the organism named

Repressed targets with strong evidence (41):
- PBX3 (PBX homeobox 3): Luciferase reporter assay, qRT-PCR, Western blot; PMID 28042507
- LINC00473 (long independently transcribed non-coding RNA 473): Luciferase reporter assay, Western blotting, qRT-PCR; PMID 32468021
- CCND3 (cyclin D3): Luciferase reporter assay, Western blot; PMID 23544130
- IGF1R (insulin like growth factor 1 receptor): Luciferase reporter assay (site UACAGAAAAAAAAAAGCUGCUAU, UACAGAAAAAAAAAAGCACGUAU); Luciferase reporter assay (site AGCAGCUUGU); In situ hybridization, Luciferase reporter assay, qRT-PCR, Western blot; PMID 22710713, 23453369, 24667580
- KCNN4 (potassium calcium-activated channel subfamily N member 4): Luciferase reporter assay, qRT-PCR, Western blot (site AAAACACUCUCACUAUGCUGCUA, AAAACACUCUCACUAGUAGUAGA); PMID 27531900
- RBM8A (RNA binding motif protein 8A): qRT-PCR, Western blot; PMID 23671264
- WNT7A (Wnt family member 7A): Luciferase reporter assay, Western blot (site CUGUUCCACACCCAAUGCUGCUC); PMID 24520312
- MACC1 (MET transcriptional regulator MACC1): Immunoprecipitaion, Luciferase reporter assay, qRT-PCR, Western blot; PMID 27911852
- RPS6KB1 (ribosomal protein S6 kinase B1): Luciferase reporter assay, qRT-PCR, Western blot (site GATATCCAGGGGAAGAGGGTGTTGCTGTGG); PMID 26238185
- AMOT (angiomotin): Luciferase reporter assay, Western blot (site GAUUUCCUUUUAAUGCUGCUU, GAUUUCCUUUUAACAGGTACU); PMID 26855583
- TWIST1 (twist family bHLH transcription factor 1): Luciferase reporter assay; PMID 27015364
- BIRC5 (baculoviral IAP repeat containing 5): Luciferase reporter assay, Western blot (site UGCCUGUGCAGCGGGUGCUGCUG); PMID 24520312
- BTRC (beta-transducin repeat containing E3 ubiquitin protein ligase): Luciferase reporter assay, Western blot; PMID 23544130
- SMURF1 (SMAD specific E3 ubiquitin protein ligase 1): Luciferase reporter assay, Immunohistochemistry, Western blot (site CUUGUUUUGAAGUAUUGCUGCUA); PMID 24858688
- EIF4E (eukaryotic translation initiation factor 4E): In situ hybridization, Luciferase reporter assay, qRT-PCR, Western blot (site GUACUCUUGCUGAUGGCUGCUAG, GUACUCUUGCUGAUGCGACGAAG); PMID 24845562
- HDGF (heparin binding growth factor): Luciferase reporter assay, qRT-PCR, Western blot (site CCCCCACCCUGUUCCUGCUGCUG, CCCCCACCCUGUUCCUGCUGAGG); PMID 23673296
- RUNX2 (RUNX family transcription factor 2): Luciferase reporter assay, Northern blot, qRT-PCR, Western blot (site CGCAGCUCCAUUUUCUUAUUGCGCUGCUA); PMID 21350001
- SNHG25 (small nucleolar RNA host gene 25): Luciferase reporter assay, Western blotting, qRT-PCR (site GGAUGUCAUCGUCCUUGCUGCUU); PMID 34789312
- CDC25A (cell division cycle 25A): Luciferase reporter assay, Western blot; PMID 23544130
- MAP2K1 (mitogen-activated protein kinase kinase 1): Luciferase reporter assay, qRT-PCR, Western blot (site GUGAAGCAUGCUUUGCUGCUA, GCACACCAACCCAUGCUGCUG); PMID 23092882
- SMAD7 (SMAD family member 7): Luciferase reporter assay, qRT-PCR, Western blot (site AAACUACUUUGCUGCU); PMID 27303812
- SSRP1 (structure specific recognition protein 1): Luciferase reporter assay, qRT-PCR, Western blot (site GACGUCUUAACUCUGCUGCUU, UAAGGAUGUAG-CUGCUGCUU); PMID 26755331
- FASN (fatty acid synthase): Luciferase reporter assay, Western blotting, qRT-PCR (site AGAAAUGAUUCAAAUUGCUGCUU); PMID 34789312
- ESRRA (estrogen related receptor alpha): Flow, Luciferase reporter assay, qRT-PCR, Western blot; PMID 27456360
- CDK4 (cyclin dependent kinase 4): Luciferase reporter assay, Western blot; PMID 23544130
- RAF1 (Raf-1 proto-oncogene, serine/threonine kinase): Luciferase reporter assay, Northern blot, qRT-PCR, Western blot (site UGUUUUCAGAGAAGCUGCUG); PMID 21350001
- BCL2L2 (BCL2 like 2): Luciferase reporter assay, Western blotting, Immunoprecipitaion (IP), qRT-PCR; PMID 33364236
- CHEK1 (checkpoint kinase 1): Luciferase reporter assay, qRT-PCR, Western blot (site UCCUGGUGAAUAUAGUGCUGCUA); PMID 24464213
- EMX1 (empty spiracles homeobox 1): Luciferase reporter assay, Western blotting, qRT-PCR (site CCCACGAGGGCAGAGUGCUGCUU); PMID 31481972
- MALAT1 (metastasis associated lung adenocarcinoma transcript 1): Flow cytometry, Immunocytochemistry (ICC), Immunohistochemistry (IHC), Luciferase reporter assay, RNA-seq, qRT-PCR, Western blotting; PMID 32393784
- KCNQ1OT1 (KCNQ1 opposite strand/antisense transcript 1): Luciferase reporter assay, Western blotting; PMID 34228237
- IKBKB (inhibitor of nuclear factor kappa B kinase subunit beta): Luciferase reporter assay, qRT-PCR, Western blot; PMID 26175947
- QKI (QKI, KH domain containing RNA binding): Luciferase reporter assay, Western blotting, qRT-PCR (site UUGAUUUUUGUCAUUUGCUGCUA); PMID 37171386
- MTOR (mechanistic target of rapamycin kinase): Luciferase reporter assay, qRT-PCR, Western blot; PMID 26238185
- BCL2 (BCL2 apoptosis regulator): Luciferase reporter assay, Microarray, qRT-PCR, Western blot; Luciferase reporter assay, qRT-PCR, Western blot (site GAAUAUCCAAUCCUGUGCUGCUA, GAAUAUCCAAUCCUGUCAGACGA); PMID 21258880, 26339338
- WEE1 (WEE1 G2 checkpoint kinase): Luciferase reporter assay, qRT-PCR, Western blot; PMID 23531080
- DICER1 (dicer 1, ribonuclease III): qRT-PCR, Western blot (site U AUGAACGCUU UUG UGCUGCUG, AA UGUGGU UU G GCC UUGCUGCUU); PMID 23671264
- AFAP1 (actin filament associated protein 1): Luciferase reporter assay, Western blotting, qRT-PCR; PMID 32509208
- SMURF2 (SMAD specific E3 ubiquitin protein ligase 2): Flow cytometry, Luciferase reporter assay, qRT-PCR, Western blotting; PMID 33193708
- E2F3 (E2F transcription factor 3): Luciferase reporter assay, Western blot (site CUGGUACCAUUGAGUUGCUGCUA); PMID 27430325
- CCNE1 (cyclin E1): Luciferase reporter assay, Western blot (site AGUGCGUGCUCCCGAUGCUGCUA); Luciferase reporter assay, Western blot; PMID 24112607, 23544130

Weak evidence from CLASH, PMID 23622248 (9):
- PANK2 (pantothenate kinase 2)
- ATXN7L3B (ataxin 7 like 3B)
- H3C10 (H3 clustered histone 10)
- EEF1A1 (eukaryotic translation elongation factor 1 alpha 1)
- DESI2 (desumoylating isopeptidase 2)
- BRD1 (bromodomain containing 1)
- TCEA1 (transcription elongation factor A1)
- H3C15 (H3 clustered histone 15)
- ALDH9A1 (aldehyde dehydrogenase 9 family member A1)

Weak evidence from HITS-CLIP, PMID 19536157 (7):
PPIP5K2, ARHGAP32, SLC35E2B, RAB15, GRAMD2B, SYNRG, ADORA3

Weak evidence from HITS-CLIP, PMID 23313552 (9):
NEGR1, PPP1R11, OCRL, SLCO3A1, TPM1, FLOT2, HNRNPA1, MCFD2, HNRNPA1L2

Weak evidence from HITS-CLIP, PMID 23706177 (3):
- RS1 (retinoschisin 1)
- GLP2R (glucagon like peptide 2 receptor)
- DCAF17 (DDB1 and CUL4 associated factor 17)

Weak evidence from HITS-CLIP, PMID 23824327 (12):
ADRA2B, ANKMY1, ANKRD36, BSPRY, C3orf36, CUL3, EIF2B2, GPRC5A, KLHL40, NOTCH2, TNRC6B, TRAK1

Weak evidence from HITS-CLIP, PMID 27418678 (1):
ZNF284

Weak evidence from PAR-CLIP, HITS-CLIP, PMID 21572407 (4):
KPNA3 RNF149 SOWAHC UBR3

Weak evidence from PAR-CLIP, PMID 20371350 (62):
LSM11 TGFBR3 TTLL5 HNRNPA2B1 SKI PAFAH1B2 CAPZA2 UBE2H TUBB2A OSBPL3 KRT33B CHMP4B VAV2 PDIA6 N4BP1 USP15 DLGAP3 CDADC1 CLEC2D RAD23B PLPBP CCDC80 CCNT1 PHF19 ZFP28
AGO4 RASEF RIF1 CBX2 FZD9 WNK3 TLK1 STRADB RAPH1 AHNAK2 BAG4 SLC25A12 GNG12 MAP3K7 THRAP3 MTFR1L SETD1B ZBTB16 CMTM4 CCDC88C FOXK1 ARMC12 MSANTD4 SMDT1 SERBP1
SCAMP4 YWHAH ZNF391 NCKAP1 RAB3IP MTMR3 TRMT9B ACVR2A PPM1A LANCL1 KLHL15 XKR7

Weak evidence from PAR-CLIP, PMID 21572407 (111):
- ACTR2 (actin related protein 2)
- ANAPC13 (anaphase promoting complex subunit 13)
- AP5Z1 (adaptor related protein complex 5 subunit zeta 1)
- APP (amyloid beta precursor protein)
- ARHGAP12 (Rho GTPase activating protein 12)
- ARIH1 (ariadne RBR E3 ubiquitin protein ligase 1)
- ASH1L (ASH1 like histone lysine methyltransferase)
- ATP5MC3 (ATP synthase membrane subunit c locus 3)
- B3GNT2 (UDP-GlcNAc:betaGal beta-1,3-N-acetylglucosaminyltransferase 2)
- BAZ2A (bromodomain adjacent to zinc finger domain 2A)
- BTN3A3 (butyrophilin subfamily 3 member A3)
- C11orf24 (chromosome 11 open reading frame 24)
- CA8 (carbonic anhydrase 8 (inactive))
- CACUL1 (CDK2 associated cullin domain 1)
- CANX (calnexin)
- CBX4 (chromobox 4)
- CCDC83 (coiled-coil domain containing 83)
- CCND2 (cyclin D2)
- CD2AP (CD2 associated protein)
- CDC42SE2 (CDC42 small effector 2)
- CDK17 (cyclin dependent kinase 17)
- CLIP4 (CAP-Gly domain containing linker protein family member 4)
- CLSPN (claspin)
- CNKSR3 (CNKSR family member 3)
- CREBL2 (cAMP responsive element binding protein like 2)
- CRK (CRK proto-oncogene, adaptor protein)
- CRKL (CRK like proto-oncogene, adaptor protein)
- CTDSPL (CTD small phosphatase like)
- CYP26B1 (cytochrome P450 family 26 subfamily B member 1)
- DECR1 (2,4-dienoyl-CoA reductase 1)
- DMTF1 (cyclin D binding myb like transcription factor 1)
- DNAJC10 (DnaJ heat shock protein family (Hsp40) member C10)
- ENTPD1 (ectonucleoside triphosphate diphosphohydrolase 1)
- EPM2AIP1 (EPM2A interacting protein 1)
- EXT1 (exostosin glycosyltransferase 1)
- FAM229B (family with sequence similarity 229 member B)
- FBXL20 (F-box and leucine rich repeat protein 20)
- FCF1 (FCF1 rRNA-processing protein)
- FKBP1A (FKBP prolyl isomerase 1A)
- FYRD1 (FYRN and FYRC domains INO80 complex interactor 1)
- GABPA (GA binding protein transcription factor subunit alpha)
- GALNT1 (polypeptide N-acetylgalactosaminyltransferase 1)
- GNAT1 (G protein subunit alpha transducin 1)
- GOSR1 (golgi SNAP receptor complex member 1)
- GPR27 (G protein-coupled receptor 27)
- GRB2 (growth factor receptor bound protein 2)
- GSG1 (germ cell associated 1)
- H2BC21 (H2B clustered histone 21)
- HCFC2 (host cell factor C2)
- HIGD1A (HIG1 hypoxia inducible domain family member 1A)
- HOXA10 (homeobox A10)
- HOXC8 (homeobox C8)
- ITGA2 (integrin subunit alpha 2)
- KANK1 (KN motif and ankyrin repeat domains 1)
- KPNA1 (karyopherin subunit alpha 1)
- LRRFIP2 (LRR binding FLII interacting protein 2)
- LURAP1L (leucine rich adaptor protein 1 like)
- MAFK (MAF bZIP transcription factor K)
- MAP4K2 (mitogen-activated protein kinase kinase kinase kinase 2)
- MBD4 (methyl-CpG binding domain 4, DNA glycosylase)
- MKX (mohawk homeobox)
- MTHFR (methylenetetrahydrofolate reductase)
- NUCKS1 (nuclear casein kinase and cyclin dependent kinase substrate 1)
- OSCAR (osteoclast associated Ig-like receptor)
- PAG1 (phosphoprotein membrane anchor with glycosphingolipid microdomains 1)
- PAK2 (p21 (RAC1) activated kinase 2)
- PDCD1 (programmed cell death 1)
- PHC3 (polyhomeotic homolog 3)
- PHLPP2 (PH domain and leucine rich repeat protein phosphatase 2)
- PLEKHA1 (pleckstrin homology domain containing A1)
- PLPP3 (phospholipid phosphatase 3)
- PNISR (PNN interacting serine and arginine rich protein)
- PNRC2 (proline rich nuclear receptor coactivator 2)
- POLDIP3 (DNA polymerase delta interacting protein 3)
- PPP2R5C (protein phosphatase 2 regulatory subunit B'gamma)
- PRDM4 (PR/SET domain 4)
- PRKAA1 (protein kinase AMP-activated catalytic subunit alpha 1)
- PRSS21 (serine protease 21)
- PTPRD (protein tyrosine phosphatase receptor type D)
- RAB23 (RAB23, member RAS oncogene family)
- RACGAP1 (Rac GTPase activating protein 1)
- RALGAPB (Ral GTPase activating protein non-catalytic subunit beta)
- RECK (reversion inducing cysteine rich protein with kazal motifs): Luciferase reporter assay; PMID 28098218
- RPL14 (ribosomal protein L14)
- RTN4 (reticulon 4)
- RUNX1T1 (RUNX1 partner transcriptional co-repressor 1)
- SALL1 (spalt like transcription factor 1)
- SLC29A1 (solute carrier family 29 member 1 (Augustine blood group))
- SRPRB (SRP receptor subunit beta)
- SSU72 (SSU72 homolog, RNA polymerase II CTD phosphatase)
- SZRD1 (SUZ RNA binding domain containing 1)
- TAF13 (TATA-box binding protein associated factor 13)
- TAOK1 (TAO kinase 1)
- TARBP2 (TARBP2 subunit of RISC loading complex)
- TBPL1 (TATA-box binding protein like 1)
- TM7SF3 (transmembrane 7 superfamily member 3)
- TMEM161B (transmembrane protein 161B)
- TPM3 (tropomyosin 3)
- UGT2B4 (UDP glucuronosyltransferase family 2 member B4)
- USP48 (ubiquitin specific peptidase 48)
- WIPI2 (WD repeat domain, phosphoinositide interacting 2)
- YIPF6 (Yip1 domain family member 6)
- YRDC (yrdC N6-threonylcarbamoyltransferase domain containing)
- YWHAQ (tyrosine 3-monooxygenase/tryptophan 5-monooxygenase activation protein theta)
- ZBTB10 (zinc finger and BTB domain containing 10)
- ZDHHC16 (zDHHC palmitoyltransferase 16)
- ZNF267 (zinc finger protein 267)
- ZNF275 (zinc finger protein 275)
- ZNF449 (zinc finger protein 449)
- ZNF585B (zinc finger protein 585B)
- ZNF704 (zinc finger protein 704)

Weak evidence from PAR-CLIP, PMID 22012620 (2):
- EFNB2 (ephrin B2)
- SNTB2 (syntrophin beta 2)

Weak evidence from PAR-CLIP, PMID 22100165 (6):
SIDT2, TLL1, ZNRF3, DMRT2, LUC7L3, ASCC1

Weak evidence from PAR-CLIP, PMID 22291592 (2):
CD180, MATCAP2

Weak evidence from PAR-CLIP, PMID 23446348 (67):
RCAN3, LAMP2, YTHDC1, SPRED1, KIF23, PPIL1, JARID2, ATAD5, PSAT1, CDK1, ZBTB34, CRIM1, LUZP1, PHKA1, FLCN, CAMSAP1, ZFHX4, PIK3R1, C1orf21, ATG14, TMEM245, SNX16, DYNLL2, NUP50, PAGR1,
FGF2, SESTD1, MSL1, CBX6, PLAG1, CASK, MYO5A, USP42, GABARAPL1, ARHGDIA, PLRG1, TRIM35, DMPK, GPATCH8, POM121C, OGT, RAMAC, NUFIP2, ZNRF2, PIM1, CHIC1, HAUS3, ZNF691, PPIG, TMEM100,
EN2, NNT, SLC2A3, HNRNPDL, RIMS3, ZNF620, ELK4, GPR180, CCNE2, RARB, PI4K2B, CPEB3, SBNO1, ASGR2, SRSF1, AXIN2, AKR1B10

Weak evidence from PAR-CLIP, PMID 23592263 (67):
- ABCC6 (ATP binding cassette subfamily C member 6)
- ABHD2 (abhydrolase domain containing 2, acylglycerol lipase)
- ABL2 (ABL proto-oncogene 2, non-receptor tyrosine kinase)
- ACTR3B (actin related protein 3B)
- AGO2 (argonaute RISC catalytic component 2)
- AKT3 (AKT serine/threonine kinase 3)
- ALDH3B1 (aldehyde dehydrogenase 3 family member B1)
- AMOTL1 (angiomotin like 1)
- AVL9 (AVL9 cell migration associated)
- BZW1 (basic leucine zipper and W2 domains 1)
- C1orf226 (chromosome 1 open reading frame 226)
- CALU (calumenin)
- CARD10 (caspase recruitment domain family member 10)
- CASKIN1 (CASK interacting protein 1)
- CDK6 (cyclin dependent kinase 6)
- CHAC1 (ChaC glutathione specific gamma-glutamylcyclotransferase 1)
- CPSF7 (cleavage and polyadenylation specific factor 7)
- CREBRF (CREB3 regulatory factor)
- CSNK1E (casein kinase 1 epsilon)
- DOCK11 (dedicator of cytokinesis 11)
- DYRK3 (dual specificity tyrosine phosphorylation regulated kinase 3)
- EFTUD2 (elongation factor Tu GTP binding domain containing 2)
- EIF1AX (eukaryotic translation initiation factor 1A X-linked)
- FGFR4 (fibroblast growth factor receptor 4)
- FURIN (furin, paired basic amino acid cleaving enzyme)
- GNAL (G protein subunit alpha L)
- GNB1 (G protein subunit beta 1)
- HAPSTR1 (HUWE1 associated protein modifying stress responses)
- HEYL (hes related family bHLH transcription factor with YRPW motif like)
- HOXA3 (homeobox A3)
- IPPK (inositol-pentakisphosphate 2-kinase)
- IVNS1ABP (influenza virus NS1A binding protein)
- LAMC1 (laminin subunit gamma 1)
- NAA25 (N-alpha-acetyltransferase 25, NatB auxiliary subunit)
- NAPG (NSF attachment protein gamma)
- NFIC (nuclear factor I C)
- NR6A1 (nuclear receptor subfamily 6 group A member 1)
- PDE4D (phosphodiesterase 4D)
- PEDS1 (plasmanylethanolamine desaturase 1)
- PEDS1-UBE2V1 (PEDS1-UBE2V1 readthrough)
- PHYHIP (phytanoyl-CoA 2-hydroxylase interacting protein)
- PISD (phosphatidylserine decarboxylase)
- PNPLA6 (patatin like domain 6, lysophospholipase)
- PRKAR2A (protein kinase cAMP-dependent type II regulatory subunit alpha)
- RBPJ (recombination signal binding protein for immunoglobulin kappa J region)
- REL (REL proto-oncogene, NF-kB subunit)
- RNF168 (ring finger protein 168)
- RUBCN (rubicon autophagy regulator)
- SEC24A (SEC24 homolog A, COPII component)
- SH3BP4 (SH3 domain binding protein 4)
- SHOC2 (SHOC2 leucine rich repeat scaffold protein)
- SIK1 (salt inducible kinase 1)
- SLC39A9 (solute carrier family 39 member 9)
- SOCS5 (suppressor of cytokine signaling 5)
- STK38 (serine/threonine kinase 38)
- TFAP2A (transcription factor AP-2 alpha)
- TM4SF1 (transmembrane 4 L six family member 1)
- TNFSF9 (TNF superfamily member 9)
- TOB2 (transducer of ERBB2, 2)
- TPM2 (tropomyosin 2)
- TSC22D2 (TSC22 domain family member 2)
- UBE2Q1 (ubiquitin conjugating enzyme E2 Q1)
- UBE2V1 (ubiquitin conjugating enzyme E2 V1)
- VEGFA (vascular endothelial growth factor A)
- VSIR (V-set immunoregulatory receptor)
- ZNF367 (zinc finger protein 367)
- ZNF460 (zinc finger protein 460)

Weak evidence from PAR-CLIP, PMID 23708386 (2):
- ZNRF1 (zinc and ring finger 1)
- RASSF2 (Ras association domain family member 2)

Weak evidence from PAR-CLIP, PMID 24398324 (33):
- ATG9A (autophagy related 9A)
- CCND1 (cyclin D1)
- CDC37L1 (cell division cycle 37 like 1, HSP90 cochaperone)
- CDCA4 (cell division cycle associated 4)
- CEP55 (centrosomal protein 55)
- DCTN5 (dynactin subunit 5)
- DDX3X (DEAD-box helicase 3 X-linked)
- DNAJA1 (DnaJ heat shock protein family (Hsp40) member A1)
- E2F7 (E2F transcription factor 7)
- FZD6 (frizzled class receptor 6)
- HSPA1B (heat shock protein family A (Hsp70) member 1B)
- HSPA4L (heat shock protein family A (Hsp70) member 4 like)
- HSPE1-MOB4 (HSPE1-MOB4 readthrough)
- KIF5B (kinesin family member 5B)
- L2HGDH (L-2-hydroxyglutarate dehydrogenase)
- LRIG2 (leucine rich repeats and immunoglobulin like domains 2)
- MOB4 (MOB family member 4, phocein)
- ODF2L (outer dense fiber of sperm tails 2 like)
- ORC4 (origin recognition complex subunit 4)
- PABIR2 (PABIR family member 2)
- PRICKLE2 (prickle planar cell polarity protein 2)
- RBBP6 (RB binding protein 6, ubiquitin ligase)
- RPRD2 (regulation of nuclear pre-mRNA domain containing 2)
- SNRPB2 (small nuclear ribonucleoprotein polypeptide B2)
- SREK1 (splicing regulatory glutamic acid and lysine rich protein 1)
- SRPRA (SRP receptor subunit alpha)
- SYPL1 (synaptophysin like 1)
- UBN2 (ubinuclein 2)
- USP53 (ubiquitin specific peptidase 53)
- VPS4A (vacuolar protein sorting 4 homolog A)
- ZCCHC3 (zinc finger CCHC-type containing 3)
- ZMAT3 (zinc finger matrin-type 3)
- ZNF622 (zinc finger protein 622)

Weak evidence from PAR-CLIP, PMID 26701625 (22):
AP2B1, AURKAIP1, BCL2L12, CLU, CLUH, DENND6A, DIAPH1, FBXL18, GATAD2A, HSPA8, IER2, KMT2D, MAP2K3, PLEKHB2, POLR2E, PPP6R3, RNPS1, RPRD1B, RUSF1, SEC61A1, SNCG, WDR13

Weak evidence from PAR-CLIP, PMID 27292025 (8):
- CARM1 (coactivator associated arginine methyltransferase 1)
- CD274 (CD274 molecule)
- EPCIP (exosomal polycystin 1 interacting protein)
- JPT2 (Jupiter microtubule associated homolog 2)
- MINK1 (misshapen like kinase 1)
- RFK (riboflavin kinase)
- TXNIP (thioredoxin interacting protein)
- VOPP1 (VOPP1 WW domain binding protein)

Weak evidence from qRT-PCR, Immunocytochemistry, Immunohistochemistry, PMID 26486082 (1):
ANLN

Weak evidence from qRT-PCR, PMID 27063509 (1):
SMAD3

Weak evidence from qRT-PCR, PMID 34185228 (2):
- MAPK3 (mitogen-activated protein kinase 3)
- SMAD2 (SMAD family member 2)
